Protein complexes predicted from mass spectrometry experiments, hu.MAP 3.0, confidence level 4 of 6 (1 is the highest)
Organism: Homo sapiens
Each line gives the genes, then the name.

NID2, LAMA4, B4GALNT4, PILRA -> Complex 09771.1
DEFB110, CAMKMT, SPX -> Complex 09772.1
LRRC52, NETO1, CRLF2 -> Complex 09773.1
ANKRD33B, HPCAL1, NCALD, HPCA, MAP3K10, SSX1 -> Complex 09774.1
SLC19A2, ATP5PD, ATP5MG, MT-ATP6, MT-ATP8, ATP5MC1, ATP5F1B, ATP5PF, ATP5PB, ATP5F1D, NTSR1, ATP5F1C, P2RY1, ATP5PO, ATP5F1E, ATP5ME, ZFYVE27, CERS6, SLC43A3, TMEM120A, ATP5IF1 -> Complex 09775.1
HLA-G, AXL, POFUT3 -> Complex 09776.1
FOXD2, MAGEA8, C1orf159 -> Complex 09777.1
YLPM1, HNRNPK, RBM6, RBM3, KHDRBS1, SAFB2, ZNF638, SAFB, CAPN13, CCDC70, RBM12B, PPHLN1, RBMXL1, NCOA5, SLTM, KLF13 -> Complex 09778.1
KLHL18, DCAF8L2, COPS2, RBX1, GPS1, ERCC8, CUL2, CUL3, CUL4A, CUL4B, NEDD8, DDB1, ANKRD39, DCAF6, BRWD3, KLHL24, COPS6, KCTD20, DCAF11, DCAF4, COPS9, DDB2, APPBP2, COPS5, FBXO17, FEM1C, LRR1, CRBN, COPS8, KLHDC3, BTBD10, COPS4, DDA1, BTBD2, BTBD1, COPS7B, DCAF16, DTL, KLHL42, KLHL13, COPS7A, FEM1B, COPS3, DCAF1 -> Complex 09779.1
CENPX, FANCM, CENPS, FAAP24, CFAP68 -> Complex 09780.1
GYPB, BZW1, FASTKD4, EIF2B3, EIF2B4, BZW2 -> Complex 09781.1
ZNF518B, IKZF5 -> Complex 09782.1
NPB, DLL3, PDP2 -> Complex 09783.1
A6NIL8, IKBKB, CHUK, FKBP5, STK11, CDC37, CDK15, MAP3K14, TSSK6, CDK11A, IKBKG -> Complex 09784.1
ASPM, SDR39U1, EID1 -> Complex 09785.1
PABPC4L, ELAVL2, ELAVL3, RBM45, TWIST2, PAIP2B -> Complex 09786.1
CASC3, MAGOH, MAGOHB, PYM1, PNN, VANGL2, RBM8A -> Complex 09787.1
GNAT3, RGS12, RGS14, GNG7, GNAI2, GNAI3, GNAO1, GNB3, GNAT2, GNAQ, GNG4, GNG11, GNB1, GNAI1, OTUD3, SMPDL3B, GNB4, RIC8A, GNG12 -> Complex 09788.1
MYL3, MYH9, MYH10 -> Complex 09789.1
CHRM3, PTRH2 -> Complex 09790.1
RHBDL1, MAGI3, MAGI2 -> Complex 09791.1
TP53I11, LAT, SLC25A17, ATP9B, TSPAN8, MGAT2, ZDHHC20, SNX19, NSUN5, SLC30A3, ZDHHC3 -> Complex 09792.1
CDK5, CCNI, CDK5R1, CABLES1, CNPPD1 -> Complex 09793.1
SESTD1, DACT3, HSF4 -> Complex 09794.1
CACNB4, SLC35A1, ACBD3 -> Complex 09795.1
SLITRK3, ERBB2, PTGER3, RHBDF2, PLEKHH3, PLCB1 -> Complex 09796.1
DPP8, CYS1, DPP9, ANKRD10 -> Complex 09797.1
TMEM120B, SYNGR2, SLC7A1, CMTM4, SLC30A7, RFT1, YIPF6, ENTPD7 -> Complex 09798.1
HSD11B1, SURF1, NMNAT2 -> Complex 09799.1
TNF, TNFRSF1A, TRADD, SLC39A1 -> Complex 09800.1
CAAP1, BCLAF1, THRAP3 -> Complex 09801.1
DYNC1I1, DYNC1LI2, DYNLT3, PCBP4, DYNLL1, DYNLT1, DYNC1I2, MORC3, DYNC1H1, ZNF710, DYNC2I2, DYNLL2, DYNLRB1, ZNF608, DYNC1LI1 -> Complex 09802.1
EPB41L2, DDAH2, EPB41, CWC27, WWC1, NAF1, EPB41L1, CWC22, EPB41L3 -> Complex 09803.1
TULP2, ANK3, MAPK8IP2, RAPGEF5 -> Complex 09804.1
MPDU1, PDPN, EVA1A, SLC38A7 -> Complex 09805.1
RFX1, FOXN2, RFX2, RFX3, CDK20, FOXJ1, TBC1D32, MTMR4, CFAP20 -> Complex 09806.1
CENPX, ZFX, CENPC, ITGB3BP, CENPP, CENPU, CENPQ, CENPL, CENPI, CENPT, CENPN, CENPK, CENPO, CENPH, CENPM -> Complex 09807.1
CORO1A, TJAP1, CORO6, CORO1B -> Complex 09808.1
CACNB3, CACNB1, CACNB2, CBARP, RBMXL3 -> Complex 09809.1
FOXO6, LNP1, GRID2IP, HECTD4, FOXO3, PFKFB2, SRGAP2, CLASP2, PLEKHG5, SASH1, BRAF, HIVEP1, PTPN3, YWHAQ, WEE1, CDC25B, YWHAB, SFN, HDAC4, YWHAG, YWHAE, YWHAZ, FOXO4, YWHAH, DMTN, SPIRE1, FOXO1, TIAM1, FAM53B, ANKRD55, SAMD4B, SYDE2, ANKRD34A, KIAA0930, PLEKHA7, CRTC1, MARK2, PABIR2, DENND4A, SRGAP1, TBC1D1, PACS2, CDR2L, PTOV1, SH3RF3, PARD3, SPIRE2, BAD, SPATA13, ZNF395, PI4KB, ERRFI1, SAMD4A, HDAC5, IRS2, GPSM3 -> Complex 09810.1
